Organism: Ovis aries (Sheep)

Member: Cholesterol side-chain cleavage enzyme, mitochondrial, gene CYP11A1, UniProt P79202, EC 1.14.15.6
  6 reduced [adrenodoxin] + cholesterol + 3 O2 + 6 H(+) => 4-methylpentanal + pregnenolone + 6 oxidized [adrenodoxin] + 4 H2O [RHEA:35739]
  2 reduced [adrenodoxin] + cholesterol + O2 + 2 H(+) => (22R)-hydroxycholesterol + 2 oxidized [adrenodoxin] + H2O [RHEA:34335]
  (22R)-hydroxycholesterol + 2 reduced [adrenodoxin] + O2 + 2 H(+) = (20R,22R)-20,22-dihydroxycholesterol + 2 oxidized [adrenodoxin] + H2O [RHEA:34339]
  (20R,22R)-20,22-dihydroxycholesterol + 2 reduced [adrenodoxin] + O2 + 2 H(+) => 4-methylpentanal + pregnenolone + 2 oxidized [adrenodoxin] + 2 H2O [RHEA:34343]
  Cofactors: heme
  Location: Mitochondrion inner membrane; Peripheral membrane protein
  Evidence for the pathway: by similarity
Member: Steroidogenic acute regulatory protein, mitochondrial, gene STAR, UniProt P79245
  cholesterol(in) = cholesterol(out) [RHEA:39747]
  Location: Mitochondrion outer membrane. Mitochondrion matrix
  Evidence for the pathway: by similarity

Pathway: cholesterol metabolism (steroid metabolism) in Ovis aries (Sheep).
